Relations of Homo sapiens UGDH in Recon X, through Pathway Commons
Pathway Commons derived these pairs by rule from the database's reactions. Any PMIDs belong to those reactions, and may not test the pair.

UGDH catalyses a step that follows the step catalysed by DHCR24 [PMID 7050120, 9296457, 9737970]; GALE [PMID 9296457, 9737970, 9973283, 10801319, 11117433, 15044486 and 1 more]; SLC35A3 [PMID 1730575, 3093474, 9296457, 9737970, 10393322, 15082721 and 2 more]; SLC35B4 [PMID 1730575, 3093474, 9296457, 9737970, 10393322, 15082721 and 2 more]; SLC35D2 [PMID 1730575, 3093474, 9296457, 9737970, 10393322, 15082721 and 2 more]; UGP2 [PMID 5348606, 5427280, 8631325, 9119383, 9296457, 9737970 and 1 more].
UGDH catalyses a step that precedes the step catalysed by HAS2 [PMID 8651928, 8798477, 8798544, 9083017, 9296457, 9737970 and 1 more]; HAS3 [PMID 8651928, 8798477, 8798544, 9083017, 9296457, 9737970 and 1 more]; SLC35D1 [PMID 9296457, 9737970, 11322953, 15044486, 17952091, 19508970]; UGT1A1 [PMID 1339448, 2229315, 2627761, 3090812, 3988241, 7263841 and 18 more].
UGDH controls consumption of UDP-D-glucose(2-) [PMID 9296457, 9737970, 15044486].
UGDH controls production of UDP-alpha-D-glucuronate(3-) [PMID 9296457, 9737970, 15044486].